Regulator: OTX1 (orthodenticle homeobox 1)
Species: Homo sapiens
Database: CollecTRI2
Regulator class: DNA-binding transcription factor
Content: signed links from curated resources and from text mining of abstracts (ExTRI2); counts in brackets are statements of an increase or a decrease

Activated targets (15):
- ARGFX (arginine-fifty homeobox): ExTRI2; PMID 20565723
- BCL2 (BCL2 apoptosis regulator): ExTRI2; PMID 37027968
- BEST1 (bestrophin 1): ExTRI2, TRRUST, SIGNOR (4 up, 0 down); PMID 18849347
- CCND1 (cyclin D1): ExTRI2 (2 up, 0 down); PMID 30066897, 37027968
- CDH2 (cadherin 2): ExTRI2; PMID 37027968
- CGA (glycoprotein hormones, alpha polypeptide): ExTRI2, GEREDB (2 up, 0 down); PMID 9477321
- CTNNB1 (catenin beta 1): ExTRI2 (2 up, 0 down); PMID 36177903
- GH1 (growth hormone 1): ExTRI2, GEREDB (2 up, 0 down); PMID 9477321
- IFITM3 (interferon induced transmembrane protein 3): ExTRI2; PMID 36928361
- MMP2 (matrix metallopeptidase 2): ExTRI2; PMID 32549762
- MMP9 (matrix metallopeptidase 9): ExTRI2; PMID 32549762
- SNAI1 (snail family transcriptional repressor 1): ExTRI2; PMID 37027968
- STAT3 (signal transducer and activator of transcription 3): ExTRI2; PMID 37027968
- VIM (vimentin): ExTRI2; PMID 37027968
- WNT9B (Wnt family member 9B): ExTRI2 (2 up, 0 down); PMID 36177903

Repressed targets (8):
- AXIN2 (axin 2): ExTRI2 (1 up, 1 down); PMID 36177903
- BAX (BCL2 associated X, apoptosis regulator): ExTRI2 (0 up, 2 down); PMID 30066897, 37027968
- BMP5 (bone morphogenetic protein 5): ExTRI2; PMID 20493948
- CASP3 (caspase 3): ExTRI2 (0 up, 2 down); PMID 37027968, 30066897
- CDH1 (cadherin 1): ExTRI2; PMID 37027968
- CDKN1A (cyclin dependent kinase inhibitor 1A): ExTRI2; PMID 37027968
- GSK3B (glycogen synthase kinase 3 beta): ExTRI2 (1 up, 1 down); PMID 36177903
- PARP1 (poly(ADP-ribose) polymerase 1): ExTRI2; PMID 30066897

Targets with no sign in the literature, given a positive sign by the database's default rules (4):
- FGF8 (fibroblast growth factor 8): ExTRI2; PMID 15105370, 9342056
- FSHB (follicle stimulating hormone subunit beta): ExTRI2; PMID 9477321
- OTX2 (orthodenticle homeobox 2): ExTRI2; PMID 11523829
- S100G (S100 calcium binding protein G): ExTRI2; PMID 15147323
